AT1G25240, ENTH/VHS/GAT family protein (Arabidopsis thaliana)
============================================================

Lipid-related gene in the LIPID MAPS Proteome Database (LMP011178). Gene ID 839107. UniProt Q9FRH3.

Synonyms: F4F7.37; F4F7_37
Alternate names: ENTH/VHS/GAT family protein
Similarity: Contains 1 ENTH (epsin N-terminal homology) domain. {ECO:0000255 PROSITE-ProRule:PRU00243}.
Subcellular Location: Membrane, clathrin-coated pit {ECO:0000250}. Golgi apparatus {ECO:0000250}. Cytoplasmic vesicle, clathrin- coated vesicle {ECO:0000250}. Note=Colocalized with clathrin in the Golgi area. {ECO:0000250}.
GO function: 1-phosphatidylinositol binding (IEA)
GO process: clathrin coat assembly (IEA); endocytosis (IEA)
GO component: clathrin coat (IEA); coated pit (IEA); cytoplasmic vesicle (IEA); Golgi apparatus (IEA)
Domains: AP180 N-terminal homology (ANTH) domain; ENTH_VHS; Epsin-like_N; Phosphoinositide-binding clathrin adaptor, domain 2